Anxa1 (MGI:MGI:96819)
GO-CAM causal activity model. Organism: Mus musculus.

Annotated activities:
- Anxa1 acts causally upstream of or within arachidonate secretion [PMID 12553880]
- Anxa1 acts causally upstream of or within regulation of cell population proliferation [PMID 12553880]
- Anxa1 acts causally upstream of or within signal transduction [PMID 12553880]
- Anxa1 acts causally upstream of or within positive regulation of G1/S transition of mitotic cell cycle [PMID 12553880]
- Anxa1 has protein binding; input Dysf [PMID 14506282]
Other statements:
- Anxa1 (located in sarcolemma) [PMID 14506282]